7-cyano-7-deazaguanine biosynthesis in Pseudomonas savastanoi pv. phaseolicola (strain 1448A / Race 6) (Pseudomonas syringae pv. phaseolicola (strain 1448A / Race 6))

Class: Purine metabolism

Member: 7-cyano-7-deazaguanine synthase, gene queC (PSPPH_3763), UniProt Q48FD4, EC 6.3.4.20
  7-carboxy-7-carbaguanine + NH4(+) + 2 ATP => 7-cyano-7-carbaguanine + 2 AMP + 2 diphosphate + 2 H(+) [RHEA:27982]
  7-carboxy-7-carbaguanine + ATP + H(+) => 7-carboxyadenylyl-7-carbaguanine + diphosphate [RHEA:85175]
  7-carboxyadenylyl-7-carbaguanine + NH4(+) => 7-amido-7-carbaguanine + AMP + 2 H(+) [RHEA:85179]
  7-amido-7-carbaguanine + ATP => 7-iminomethyladenylyl-7-carbaguanine + diphosphate [RHEA:85183]
  7-iminomethyladenylyl-7-carbaguanine => 7-cyano-7-carbaguanine + AMP + H(+) [RHEA:85187]
  Cofactors: Zn(2+)
  Evidence for the pathway: by sequence model
